C2cd6, Efcab9 mouse PMID:34919125
Organism: Mus musculus
Type: Gene Ontology causal activity model

Activities:
1. activity of Capstert (part of CatSper complex) [mutant phenotype: PMID 34919125]
   is causally upstream of or within protein-containing complex assembly [mutant phenotype: PMID 34919125]

2. activity of Capstert [mutant phenotype: PMID 34919125]
   is causally upstream of or within single fertilization [mutant phenotype: PMID 34919125]

3. activity of Capstert [mutant phenotype: PMID 34919125]
   is causally upstream of or within sperm capacitation [mutant phenotype: PMID 34919125]

4. activity of Capstert [mutant phenotype: PMID 34919125]
   is causally upstream of or within calcium ion transmembrane transport [mutant phenotype: PMID 34919125]

5. activity of Capstert [direct assay: PMID 34919125]
   occurs in: sperm flagellum [PMID 34919125]

6. activity of Capstert [mutant phenotype: PMID 34919125]
   is causally upstream of or within sperm motility [mutant phenotype: PMID 34919125]
Other statements:
- Capstert
- Capstert (part of CatSper complex) [physical interaction: PMID 34919125]
- CatSper complex
- Efcab9 (part of CatSper complex) [physical interaction: PMID 34919125]

Gene products: Capstert, Efcab9